Sarcoplasmic/endoplasmic reticulum calcium ATPase 1 (gene ATP2A1, UniProt O14983, HMDBP01382, locus 16p12.1); also called Calcium pump 1, Calcium-transporting ATPase sarcoplasmic reticulum type, fast twitch skeletal muscle isoform, Endoplasmic reticulum class 1/2 Ca(2+) ATPase, SERCA1, SR Ca(2+)-ATPase 1

Organism: Homo sapiens
EC: 7.2.2.10
Location: Endoplasmic reticulum membrane; Multi-pass membrane protein; Multi-pass membrane protein; Sarcoplasmic reticulum membrane
General function: Involved in ATP binding
Specific function: This magnesium-dependent enzyme catalyzes the hydrolysis of ATP coupled with the translocation of calcium from the cytosol to the sarcoplasmic reticulum lumen. Contributes to calcium sequestration involved in muscular excitation/contraction.
Domains: Hydrolase (PF00702), E1-E2_ATPase (PF00122), Cation_ATPase_C (PF00689), Cation_ATPase_N (PF00690)

Pathways
Alzheimer disease (map05010); Calcium signaling pathway (map04020); Pancreatic secretion (map04972)

Associated metabolites
Calcium; Magnesium

Gene Ontology
Biological process: ATP biosynthetic process; negative regulation of striated muscle contraction; apoptotic mitochondrial changes; blood coagulation; calcium ion import; elevation of endoplasmic reticulum calcium ion concentration; intrinsic apoptotic signaling pathway in response to endoplasmic reticulum stress; maintenance of mitochondrion location; positive regulation of fast-twitch skeletal muscle fiber contraction; reduction of endoplasmic reticulum calcium ion concentration; elevation of mitochondrial calcium ion concentration; relaxation of skeletal muscle
Cellular component: endoplasmic reticulum membrane; perinuclear region of cytoplasm; I band; endoplasmic reticulum-Golgi intermediate compartment; calcium channel complex; H zone; platelet dense tubular network membrane; sarcoplasmic reticulum; sarcoplasmic reticulum membrane
Component: membrane part; membrane; intrinsic to membrane; integral to membrane; cell part
Function: cation transmembrane transporter activity; inorganic cation transmembrane transporter activity; binding; substrate-specific transmembrane transporter activity; atpase activity, coupled to transmembrane movement of ions; atpase activity, coupled to transmembrane movement of ions, phosphorylative mechanism; hydrolase activity, acting on acid anhydrides, catalyzing transmembrane movement of substances; di-, tri-valent inorganic cation transmembrane transporter activity; calcium ion transmembrane transporter activity; calcium-transporting atpase activity; ion transmembrane transporter activity; catalytic activity; hydrolase activity; nucleoside binding; purine nucleoside binding; adenyl nucleotide binding; adenyl ribonucleotide binding; atp binding; transporter activity; hydrolase activity, acting on acid anhydrides; transmembrane transporter activity
Molecular function: ATP binding; calcium-transporting ATPase activity; calcium ion binding
Process: metabolic process; nitrogen compound metabolic process; cellular nitrogen compound metabolic process; nucleobase, nucleoside, nucleotide and nucleic acid metabolic process; establishment of localization; nucleobase, nucleoside and nucleotide metabolic process; nucleoside phosphate metabolic process; nucleotide metabolic process; cation transport; ion transport; di-, tri-valent inorganic cation transport; divalent metal ion transport; calcium ion transport; purine nucleotide metabolic process; transport; purine nucleotide biosynthetic process; atp biosynthetic process; purine nucleoside triphosphate biosynthetic process; purine ribonucleoside triphosphate biosynthetic process

References
PMID 14702039, PMID 8825625, PMID 11438520, PMID 10914677